MNXR201489: reaction in the MetaNetX namespace

Reaction: L-lysyl-[protein] + 2''-O-dodecanoyl-ADP-D-ribose + nicotinamide = N(6)-dodecanoyl-L-lysyl-[protein] + NAD(+) + H2O
Not balanced or not checked.

The same reaction in each source database:
- Rhea 70627: N(6)-dodecanoyl-L-lysyl-[protein] + NAD(+) + H2O = 2''-O-dodecanoyl-ADP-D-ribose + nicotinamide + L-lysyl-[protein]
